probable ATP-binding component of ABC transporter (PA4595); also called yjjK

Organism: Pseudomonas aeruginosa PAO1
Location: Cytoplasmic
Specific function: ATP binding, ATPase activity

Gene Ontology
Function: ATP binding; ATPase activity